# YY2 (YY2 transcription factor)

Organism: Homo sapiens
Source: PhosphoSitePlus regulatory sites

Modified sites with a known effect (1):
- K247 monomethylation: KVKPKRSkGEPPKTV | function: molecular association, regulation | process: cell cycle regulation; carcinogenesis, induced; cell growth, induced; transcription, altered | other binding: DNA (induced) | note: mutant  K247R tumors were in general heavier and larger than YY2 WT;  1/3 genes positively regulated by SETD7 and negatively regulated by LSD1; regulated binding af?nity with endogenous genomic loci | PMID 29098080

Protein type: C2H2-type zinc finger protein
UniProt: O15391
